Organism: Desulfovibrionales
Source: RegPrecise 3
Regulator type: Transcription factor
Regulation mode: repressor
Genomes: Desulfovibrio desulfuricans G20 (52 genes); Desulfovibrio vulgaris Hildenborough (55 genes); Desulfovibrio vulgaris str. Miyazaki F (33 genes); Lawsonia intracellularis PHE/MN1-00 (6 genes); Desulfovibrio piger ATCC 29098 (16 genes); Desulfohalobium retbaense DSM 5692 (34 genes); Desulfovibrio desulfuricans subsp. desulfuricans str. ATCC 27774 (31 genes); Desulfomicrobium baculatum DSM 4028 (31 genes); Desulfovibrio salexigens DSM 2638 (37 genes); Desulfovibrio magneticus RS-1 (32 genes)
Most common sites: TTTGAGCTTAAATTCACAAC, ATTGTGCTATTTGGCACAAA, TTCGTGAAATATTTCACCTT, TTTGTCCAAAAAATCACGAG, TTTGTGCTATTTGGCACAAA, TTTGTTAGATTATTCACAAG

Regulated gene orthologs, most conserved first:
- atpF2 (ATP synthase F0, B subunit): 10 of 10 genomes (Dde_0989, DVU0779, DvMF_2827, LI0399, DESPIG_02015, Dret_2216, Ddes_2184, Dbac_3362, Desal_3458, DMR_04770)
- atpH (ATP synthase delta chain (EC 3.6.3.14)): 10 of 10 genomes (Dde_0988, DVU0778, DvMF_2828, LI0400, DESPIG_02014, Dret_2215, Ddes_2185, Dbac_3363, Desal_3457, DMR_04780)
- atpA (ATP synthase alpha chain (EC 3.6.3.14)): 10 of 10 genomes (Dde_0987, DVU0777, DvMF_2829, LI0401, DESPIG_02013, Dret_2214, Ddes_2186, Dbac_3364, Desal_3456, DMR_04790)
- atpG (ATP synthase gamma chain (EC 3.6.3.14)): 10 of 10 genomes (Dde_0986, DVU0776, DvMF_2830, LI0402, DESPIG_02012, Dret_2213, Ddes_2187, Dbac_3365, Desal_3455, DMR_04800)
- atpD (ATP synthase beta chain (EC 3.6.3.14)): 10 of 10 genomes (Dde_0985, DVU0775, DvMF_2831, LI0403, DESPIG_02011, Dret_2212, Ddes_2188, Dbac_3366, Desal_3454, DMR_04810)
- atpC (ATP synthase epsilon chain (EC 3.6.3.14)): 10 of 10 genomes (Dde_0984, DVU0774, DvMF_2832, LI0404, DESPIG_02010, Dret_2211, Ddes_2189, Dbac_3367, Desal_3453, DMR_04820)
- atpF1 (ATP synthase B' chain (EC 3.6.3.14)): 9 of 10 genomes (Dde_0990, DVU0780, DvMF_2826, DESPIG_02016, Dret_2217, Ddes_2183, Dbac_3361, Desal_3459, DMR_04760)
- ppaC (Manganese-dependent inorganic pyrophosphatase (EC 3.6.1.1)): 9 of 10 genomes (Dde_1778, DVU1636, DvMF_0420, DESPIG_01072, Dret_1594, Ddes_0968, Dbac_0143, Desal_2248, DMR_25800)
- sat (Sulfate adenylyltransferase, dissimilatory-type (EC 2.7.7.4)): 9 of 10 genomes (Dde_2265, DVU1295, DvMF_0074, DESPIG_02241, Dret_1968, Ddes_0454, Dbac_3196, Desal_0228, DMR_39470)
- apsB (Adenylylsulfate reductase beta-subunit (EC 1.8.99.2)): 9 of 10 genomes (Dde_1109, DVU0846, DvMF_2892, DESPIG_02774, Dret_1967, Ddes_2130, Dbac_3197, Desal_0229, DMR_05390)
- apsA (Adenylylsulfate reductase alpha-subunit (EC 1.8.99.2)): 9 of 10 genomes (Dde_1110, DVU0847, DvMF_2893, DESPIG_02773, Dret_1966, Ddes_2129, Dbac_3198, Desal_0230, DMR_05400)
- adk (Adenylate kinase (EC 2.7.4.3)): 9 of 10 genomes (Dde_2028, DVU1932, DvMF_0293, DESPIG_01460, Dret_1683, Ddes_1956, Dbac_0784, Desal_1973, DMR_16390)
- atpI2 (ATP synthase protein I2): 8 of 10 genomes (Dde_2699, DVU0919, DvMF_1387, DESPIG_02070, Dret_2088, Dbac_2796, Desal_3726, DMR_42150)
- atpB (ATP synthase A chain (EC 3.6.3.14)): 8 of 10 genomes (Dde_2700, DVU0918, DvMF_1388, DESPIG_02069, Dret_2087, Dbac_2795, Desal_3725, DMR_42160)
- atpE (ATP synthase C chain (EC 3.6.3.14)): 8 of 10 genomes (Dde_2701, DVU0917, DvMF_1389, DESPIG_02068, Dret_2086, Dbac_2794, Desal_3724, DMR_42170)
- dsrA (Sulfite reductase alpha subunit (EC 1.8.99.1)): 7 of 10 genomes (Dde_0526, DVU0402, DvMF_1553, Dret_0244, Ddes_0921, Desal_0787, DMR_03600)
- dsrB (Sulfite reductase beta subunit (EC 1.8.99.1)): 7 of 10 genomes (Dde_0527, DVU0403, DvMF_1554, Dret_0245, Ddes_0920, Desal_0788, DMR_03610)
- dsrD (Dissimilatory sulfite reductase D): 7 of 10 genomes (Dde_0528, DVU0404, DvMF_1555, Dret_0246, Ddes_0919, Desal_0789, DMR_03620)
- qrcB (molybdopterin oxidoreductase, molybdopterin-binding subunit, putative): 7 of 10 genomes (Dde_2933, DVU0694, DvMF_2689, Dret_0271, Dbac_3391, Desal_1043, DMR_18020)
- qrcC (molybdopterin oxidoreductase, iron-sulfur cluster-binding subunit, putative): 7 of 10 genomes (Dde_2934, DVU0693, DvMF_2688, Dret_0272, Dbac_3392, Desal_1044, DMR_18030)
- qrcD (molybdopterin oxidoreductase, transmembrane subunit, putative): 7 of 10 genomes (Dde_2935, DVU0692, DvMF_2687, Dret_0273, Dbac_3393, Desal_1045, DMR_18040)
- qmoA (quinone-interacting membrane-bound oxidoreductase complex subunit A): 7 of 10 genomes (Dde_1111, DVU0848, DvMF_2894, Dret_1965, Dbac_3199, Desal_0231, DMR_05410)
- qmoB (quinone-interacting membrane-bound oxidoreductase complex subunit B): 7 of 10 genomes (Dde_1112, DVU0849, DvMF_2895, Dret_1964, Dbac_3200, Desal_0232, DMR_05420)
- qmoC (quinone-interacting membrane-bound oxidoreductase complex subunit C): 7 of 10 genomes (Dde_1113, DVU0850, DvMF_2896, Dret_1963, Dbac_3201, Desal_0233, DMR_05430)
- atpI1 (ATP synthase protein I): 7 of 10 genomes (Dde_2698, DvMF_1386, DESPIG_02071, Dret_2089, Dbac_2797, Desal_3727, DMR_42140)
- qrcA (cytochrome c class III family protein): 6 of 10 genomes (Dde_2932, DvMF_2690, Dret_0270, Dbac_3390, Desal_1042, DMR_18010)
- rex (Redox-sensing transcriptional repressor Rex): 6 of 10 genomes (Dde_2702, DVU0916, DvMF_1390, Dret_2085, Dbac_2793, DMR_42180)
- dsrM (Sulfite reduction-associated complex DsrMKJOP protein DsrM (= HmeC)): 5 of 10 genomes (Dde_2271, DVU1290, Dret_0235, Dbac_0270, Desal_0186)
- dsrK (Sulfite reduction-associated complex DsrMKJOP protein DsrK (=HmeD)): 5 of 10 genomes (Dde_2272, DVU1289, Dret_0236, Dbac_0271, Desal_0185)
- dsrJ (Sulfite reduction-associated complex DsrMKJOP multiheme protein DsrJ (=HmeF)): 5 of 10 genomes (Dde_2273, DVU1288, Dret_0237, Dbac_0272, Desal_0184)
- dsrO (Sulfite reduction-associated complex DsrMKJOP iron-sulfur protein DsrO (=HmeA)): 5 of 10 genomes (Dde_2274, DVU1287, Dret_0238, Dbac_0273, Desal_0183)
- dsrP (Sulfite reduction-associated complex DsrMKJOP protein DsrP (= HmeB)): 5 of 10 genomes (Dde_2275, DVU1286, Dret_0239, Dbac_0274, Desal_0182)
- hysB (periplasmic [NiFeSe] hydrogenase, small subunit): 4 of 10 genomes (Dde_2134, DVU1917, DvMF_0274, Desal_2050)
- hysA (periplasmic [NiFeSe] hydrogenase, large subunit, selenocysteine-containing): 4 of 10 genomes (Dde_2135, DVU1918, DvMF_0273, Desal_2049)
- hupB (DNA-binding protein HU-beta (hupB)): 3 of 10 genomes (Dde_2058, DVU1795, DvMF_0500)
- dhcA (Decaheme cytochrome c associated with Rnf complex): 3 of 10 genomes (Dde_0580, DVU2791, Ddes_1237)
- rnfC (Electron transport complex protein RnfC): 3 of 10 genomes (Dde_0581, DVU2792, Ddes_1238)
- rnfD (Electron transport complex protein RnfD): 3 of 10 genomes (Dde_0582, DVU2793, Ddes_1239)
- rnfG (Electron transport complex protein RnfG): 3 of 10 genomes (Dde_0583, DVU2794, Ddes_1240)
- rnfE (Electron transport complex protein RnfE): 3 of 10 genomes (Dde_0584, DVU2795, Ddes_1241)
- rnfA (Electron transport complex protein RnfA): 3 of 10 genomes (Dde_0585, DVU2796, Ddes_1242)
- rnfB (Electron transport complex protein RnfB): 3 of 10 genomes (Dde_0586, DVU2797, Ddes_1243)
- phsA (thiosulfate reductase, putative): 2 of 10 genomes (Dde_1076, DvMF_0320)
- phsB (thiosulfate reductase, iron-sulfur binding subunit): 2 of 10 genomes (Dde_1075, DvMF_0319)
- cooM (Carbon monoxide-induced hydrogenase membrane protein CooM): 2 of 10 genomes (DVU2286, Ddes_1880)
- cooK (Carbon monoxide-induced hydrogenase proton translocating subunit CooK @ selenocysteine-containing): 2 of 10 genomes (DVU2287, Ddes_1881)
- cooL (Carbon monoxide-induced hydrogenase small subunit CooL): 2 of 10 genomes (DVU2288, Ddes_1882)
- cooX (Carbon monoxide-induced hydrogenase iron-sulfur protein CooX): 2 of 10 genomes (DVU2289, Ddes_1883)
- cooU (Carbon monoxide-induced hydrogenase NuoC-like protein CooU): 2 of 10 genomes (DVU2290, Ddes_1884)
- cooH (Carbon monoxide-induced hydrogenase large subunit CooH): 2 of 10 genomes (DVU2291, Ddes_1885)
- hypA ([NiFe] hydrogenase nickel incorporation protein HypA): 2 of 10 genomes (DVU2292, Ddes_1886)
- cooF (Carbon monoxide-induced dehydrogenase iron-sulfur protein CooF (EC 1.2.99.2)): 2 of 10 genomes (DVU2293, Ddes_1887)
- atpI (ATP synthase protein I): 1 of 10 genomes (DVU0920)
- hycA (NADP-reducing Fe-hydrogenase, subunit A): 1 of 10 genomes (DMR_02450)
- hycB (NADP-reducing hydrogenase, subunit B): 1 of 10 genomes (DMR_02460)
- hycC (NADP-reducing Fe-hydrogenase, subunit C): 1 of 10 genomes (DMR_02470)
- hycD (NADP-reducing Fe-hydrogenase, subunit D): 1 of 10 genomes (DMR_02480)

Regulog: Rex - Desulfovibrionales
Biological process: Energy metabolism
Effector: NADH
Regulator family: Rex
